3-sulfinopropanoate (cpd34582) in ModelSEED biochemistry

formula C3H4O4S, charge -2, mass 136.122; SMILES O=C([O-])CCS(=O)[O-]; InChIKey GBHSTQUVJWQJOK-UHFFFAOYSA-L

Synonyms: 3-sulfinatopropanoate; 3-sulfinopropionate; 3-sulfinopropionic acid

MetaCyc CPD-16584; ChEBI 137673

Formed in:
- O2 + 3-mercaptopropanoic acid => H+ + 3-sulfinopropanoate (rxn46795)
Consumed in:
- ATP + CoA + 3-sulfinopropanoate <=> ADP + Phosphate + 3-sulfinopropanoyl-CoA (rxn46435)
- H+ + ACYL-COA + 3-sulfinopropanoate <=> Carboxylates + 3-sulfinopropanoyl-CoA (rxn46931)